a triacyl-sn-glycerol(in) = a triacyl-sn-glycerol(out)
Rhea reaction RHEA:39011

Left side:
- a triacyl-sn-glycerol [triacyl-sn-glycerol] (inside): CHEBI:64615; formula C6H5O6R3, charge 0; SMILES [1*]C(=O)OC[C@H](COC([3*])=O)OC([2*])=O
Right side:
- a triacyl-sn-glycerol [triacyl-sn-glycerol] (outside): CHEBI:64615; formula C6H5O6R3, charge 0; SMILES [1*]C(=O)OC[C@H](COC([3*])=O)OC([2*])=O
Reaction SMILES (left to right): [1*]C(=O)OC[C@H](COC([3*])=O)OC([2*])=O>>[1*]C(=O)OC[C@H](COC([3*])=O)OC([2*])=O
Status: approved, transport across a membrane, chemically balanced.

Enzymes curated in Swiss-Prot (13 proteins, 7 organisms):
- Bos taurus (Bovine): CIDEC, Lipid transferase CIDEC (F1MN90; by similarity); MTTP, Microsomal triglyceride transfer protein large subunit (P55156; physiological direction left-to-right; experimental; PMID:15897609, PMID:8876250)
- Homo sapiens (Human): CIDEA, Lipid transferase CIDEA (O60543; by similarity); MTTP, Microsomal triglyceride transfer protein large subunit (P55157; physiological direction left-to-right; experimental; PMID:15897609, PMID:16478722, PMID:8876250); CIDEC, Lipid transferase CIDEC (Q96AQ7; by similarity)
- Mus musculus (Mouse): Mttp, Microsomal triglyceride transfer protein large subunit (O08601; physiological direction left-to-right; experimental; PMID:15897609, PMID:16478722, PMID:18502767, PMID:33168624); Cidea, Lipid transferase CIDEA (O70302; curator inference; PMID:26609809); Cidec, Lipid transferase CIDEC (P56198; experimental; PMID:22144693)
- Rattus norvegicus (Rat): Mttp, Microsomal triglyceride transfer protein large subunit (D4A1W8; physiological direction left-to-right; experimental; PMID:15897609, PMID:16478722); Cidec, Lipid transferase CIDEC (Q5XI33; by similarity)
- Danio rerio (Zebrafish) (Brachydanio rerio): mttp, Microsomal triglyceride transfer protein large subunit (A0A0R4IVV0; physiological direction left-to-right; by similarity)
- Mesocricetus auratus (Golden hamster): MTTP, Microsomal triglyceride transfer protein large subunit (P55158; physiological direction left-to-right; by similarity)
- Sus scrofa (Pig): MTTP, Microsomal triglyceride transfer protein large subunit (Q865F1; physiological direction left-to-right; by similarity)

Literature: PMID:24293641, PMID:15897609
